A compound

[Reactions]
- Insulin + 2 Glutathione <=> this compound + Glutathione disulfide (R02824, EC 1.8.4.2)

Name of this compound: Reduced insulin
KEGG compound C02288

[Cross-references]
- PubChem: 5344
- ChEBI: 5932
